Schematic diagram illustrating a model for the antagonistic roles of Dp110 and DPTEN in Drosophila growth control
Drosophila tumor suppressor PTEN controls cell size and number by antagonizing the Chico/PI3-kinase signaling pathway. Deborah C.I. Goberdhan, et al. Genes Dev. 1999 Dec 15;13(24):3244-3258. PMC317204, F8

Schematic diagram illustrating a model for the antagonistic roles of Dp110 and DPTEN in Drosophila growth control. In mammals, Drosophila, and C. elegans, PI3-kinase activity is regulated by signaling cascades that include the insulin receptor and IRS1-4 (; ; ; ). Disruption of this pathway in mice (; ) and Drosophila () has shown that insulin receptor signaling controls tissue and body size. Our data indicate that DPTEN antagonizes this pathway in flies and decreases cell size and number. It seems likely that DPTEN's effects are largely mediated by reducing PIP3 levels and the activity of its putative downstream targets, including Dakt1. DPTEN's protein phosphatase activity, however, could also have a role (see ). DPTEN also appears to regulate organization of the actin cytoskeleton via currently uncharacterized mechanisms (dotted lines) that may involve either its protein or lipid phosphatase activity. DPTEN's effects on the cytoskeleton may influence its tumor suppressing activity by modulating processes such as cell spreading and invasiveness.

Candidate Homo sapiens genes, from OCR of the figure and alias matching: IRS4, IRS1, IRS2
